Causal risk and protective factors in rheumatoid arthritis: A genetic update
Causal risk and protective factors in rheumatoid arthritis: A genetic update. M. Arleevskaya, et al. J Transl Autoimmun. 2021;4:100119. PMC8424591, F1

RA development presents four immune-related stages. First the mucosa stage with an intake by antigen-presenting cells (APC) of neo-epitopes corresponding to peptides post-transcriptionally modified at arginine by citrullinisation or at lysine by carbamylation or acetylation in the mouth and/or lung. Second the immunization stage, following APC migration to the secondary lymphoid organs, that involves T and B cells and leading to the production of anti-modified protein autoantibodies targeting mucosal neo-antigens. This step can be completed by the production of anti-peptidylarginine deiminase (PAD) antibodies, antibody targeting bacteria involved in the neo-antigen process, and rheumatoid factors (RF), an anti-immunoglobulin G autoantibody. Third and joint step corresponding to an autoimmune arthritis with a synovial inflammation, which starts following joint leukocyte recruitment, synovial fibrin citrullinisation and fibroblast-like synoviocyte (FLS) proliferation. Finally in the fourth step a chronic and systemic inflammation takes place involving the pro-inflammatory cytokines (TNF-α, IL-6, IL-1β) and a dysregulation of the IL-6 signaling pathway to produce joint damage, cartilage destruction, bone erosion and extra-articular manifestations. Abbreviations: HLA: human leukocyte antigen; ACPA: anti-citrullinated antibodies; aCarP: anti-carbamylated antibodies; aPgA: anti-Porphyromonas gingivalis antibodies; AaLtxA: anti-Aggregatibacter actinomycetemcomitans leukotoxin A antibodies; PMN = polymorphonuclear granulocyte cells; MLS: macrophage-like synoviocyte; APC: antigen presenting cells.
